MSN-SELPLG-SYK complex
Homo sapiens, CORUM

Moesin acts as an adaptor protein by coupling the interaction of PSGL-1 (SELPLG) and SYK to induce transcriptional activation triggered by PSGL-1 (SELPLG).

Synonyms: PSGL1-Moesin-SYK complex
Functions: regulation of leukocyte activation; inflammatory response; regulation of gene expression; peptidyl-tyrosine phosphorylation; regulation of cell adhesion; regulation of immune response; positive regulation of DNA-templated transcription initiation
Cell line: HL-60 cell
Purification: pull down
Reference: PMID 12387735

Subunits (3):
- MSN (moesin): Moesin
- SELPLG (selectin P ligand): P-selectin glycoprotein ligand 1
- SYK (spleen associated tyrosine kinase): Tyrosine-protein kinase SYK
